MNXR204839: reaction in the MetaNetX namespace

Reaction: GDP + (Gal)3 (Glc)1 (GlcNAc)1 (LFuc)2 (Cer)1 = GDP-L-fucose + Type IB glycolipid
Not balanced or not checked.
Compounds:
- GDP (MNXM1103285; chebi:58189), C10H12N5O11P2, charge -3, SMILES NC1=NC2=C(N=CN2[C@@H]2O[C@H](COP(=O)([O-])OP(=O)([O-])[O-])[C@@H](O)[C@H]2O)C(=O)N1
- (Gal)3 (Glc)1 (GlcNAc)1 (LFuc)2 (Cer)1 (MNXM1563973; vmhM:fucgalfucgalacglcgalgluside_hs), C63H109N2O36*, charge 0, SMILES [*]C(=O)N[C@@H](CO[C@@H]1O[C@H](CO)[C@@H](O[C@@H]2O[C@H](CO)[C@H](O)[C@H](O[C@@H]3O[C@H](CO)[C@@H](O[C@@H]4O[C@@H](C)[C@@H](O)[C@@H](O)[C@@H]4O)[C@H](O[C@@H]4O[C@H](CO)[C@H](O)[C@H](O[C@H]5O[C@H](CO)[C@H](O)[C@H](O)[C@H]5O)[C@H]4O[C@@H]4O[C@@H](C)[C@@H](O)[C@@H](O)[C@@H]4O)[C@H]3NC(C)=O)[C@H]2O)[C@H](O)[C@H]1O)[C@H](O)/C=C/CCCCCCCCCCCCC
- GDP-L-fucose (MNXM1364175; chebi:17009), C16H25N5O15P2, charge 0, SMILES C[C@@H]1OC(OP(=O)(O)OP(=O)(O)OC[C@H]2O[C@@H](N3C=NC4=C3N=C(N)NC4=O)[C@H](O)[C@@H]2O)[C@@H](O)[C@H](O)[C@@H]1O
- Type IB glycolipid (MNXM1563981; vmhM:galfucgalacglcgalgluside_hs), C57H99N2O32*, charge 0, SMILES [*]C(=O)N[C@@H](CO[C@@H]1O[C@H](CO)[C@@H](O[C@@H]2O[C@H](CO)[C@H](O)[C@H](O[C@@H]3O[C@H](CO)[C@@H](O)[C@H](O[C@@H]4O[C@H](CO)[C@H](O)[C@H](O[C@H]5O[C@H](CO)[C@H](O)[C@H](O)[C@H]5O)[C@H]4O[C@@H]4O[C@@H](C)[C@@H](O)[C@@H](O)[C@@H]4O)[C@H]3NC(C)=O)[C@H]2O)[C@H](O)[C@H]1O)[C@H](O)/C=C/CCCCCCCCCCCCC

The same reaction in each source database:
- VMH FUT35g: Type IB glycolipid + GDP-L-fucose(2-) => h + GDP + (Gal)3 (Glc)1 (GlcNAc)1 (LFuc)2 (Cer)1
- VMH HMR_0873: h + GDP + (Gal)3 (Glc)1 (GlcNAc)1 (LFuc)2 (Cer)1 => GDP-L-fucose(2-) + Type IB glycolipid
